D-alanine biosynthesis in Brucella canis (strain ATCC 23365 / NCTC 10854 / RM-666)

Class: Amino-acid biosynthesis

Sub-pathway: D-alanine from L-alanine
Step 1 of 1: Alanine racemase, gene alr (BCAN_B0942), UniProt A9MCK3, EC 5.1.1.1
  L-alanine = D-alanine [RHEA:20249]
  Cofactors: pyridoxal 5'-phosphate
  Function: Catalyzes the interconversion of L-alanine and D-alanine. May also act on other amino acids.
  Evidence for the pathway: by sequence model
